Inflammation-associated BH4 pathway
Brain Kynurenine and BH4 Pathways: Relevance to the Pathophysiology and Treatment of Inflammation-Driven Depressive Symptoms. Sylvie Vancassel, et al. Front Neurosci. 2018;12:499. PMC6095005, F2

Inflammation-associated BH4 pathway. Cytokine production elicited in response to an immune challenge induces GTP-cyclohydrolase-1 (GCH1), 6-pyruvoyl-tetrahydropterin synthase (PTPS) and sepiapterin reductase (SR) activation (de novo synthesis pathway), leading to tetrahydrobiopterin (BH4) synthesis. GCH1 activity is modulated by the interaction of GTP-cyclohydrolase feedback protein (GFRP) and effectors molecules, BH4 and phenylalanine. BH4 is rapidly oxidized to BH2, which is subsequently reduced back to BH4 by the enzyme DHFR, representing a salvage pathway. In Human, PTPS becomes rate-limiting under inflammatory challenge and drives neopterin formation to the detriment of BH4. Under inflammatory conditions, BH4 is preferentially used as cofactor for NOS (nitric oxide synthase) activity, for synthesis of nitric oxide (NO), leading to a lower availability for PAH (phenylalanine hydroxylase), TH (tyrosine hydroxylase) and TrypOH (tryptophan hydroxylase) activities and reduced synthesis of monoamines. NH2TP: 7,8Dihydroneopterin triphosphate; 6PTP: 6Pyruvoyl-tetrahydrobiopterin.

Automatic matches of the figure's words to Homo sapiens gene names (unchecked): GCH1, DHFR, PAH, TH
